MNXR145290: Indole-3-glycerol-phosphate synthase

Reaction: CO2 + (1S,2R)-1-C-(indol-3-yl)glycerol 3-phosphate + H2O = 1-(2-carboxyphenylamino)-1-deoxy-D-ribulose 5-phosphate + H(+)
Mass and charge balanced.
Compounds:
- CO2 (MNXM13; chebi:16526), CO2, charge 0, SMILES O=C=O
- (1S,2R)-1-C-(indol-3-yl)glycerol 3-phosphate (MNXM730763; chebi:58866), C11H12NO6P, charge -2, SMILES O=P([O-])([O-])OC[C@@H](O)[C@@H](O)C1=CNC2=C1C=CC=C2
- H2O (WATER; mnx:WATER), H2O, charge 0, SMILES [H]O[H]
- 1-(2-carboxyphenylamino)-1-deoxy-D-ribulose 5-phosphate (MNXM1455; chebi:58613), C12H13NO9P, charge -3, SMILES O=C([O-])C1=CC=CC=C1NCC(=O)[C@H](O)[C@H](O)COP(=O)([O-])[O-]
- H(+) (MNXM1; mnx:PROTON), H, charge 1, SMILES [H+]
EC numbers: 4.1.1.48 (indole-3-glycerol-phosphate synthase)

The same reaction in each source database:
- BiGG IGPS (Indole-3-glycerol-phosphate synthase): C'-(3-Indolyl)-glycerol 3-phosphate + CO2 CO2 + H2O H2O = 1-(2-Carboxyphenylamino)-1-deoxy-D-ribulose 5-phosphate + H+
- BiGG IGPS_1 (Indole-3-glycerol-phosphate synthase): C'-(3-Indolyl)-glycerol 3-phosphate + CO2 CO2 + H2O H2O = 1-(2-Carboxyphenylamino)-1-deoxy-D-ribulose 5-phosphate + H+
- KEGG R03508 (1-(2-carboxyphenylamino)-1-deoxy-D-ribulose-5-phosphate carboxy-lyase(cyclizing)): 1-(2-Carboxyphenylamino)-1-deoxy-D-ribulose 5-phosphate <=> Indoleglycerol phosphate + CO2 + H2O
- MetaCyc IGPSYN-RXN: H+ + 1-(2-carboxyphenylamino)-1-deoxy-D-ribulose 5-phosphate => (1S,2R)-1-C-(indol-3-yl)glycerol 3-phosphate + CO2 + H2O
- Rhea 23476: 1-(2-carboxyphenylamino)-1-deoxy-D-ribulose 5-phosphate + H(+) = (1S,2R)-1-C-(indol-3-yl)glycerol 3-phosphate + CO2 + H2O
- SABIO-RK 3296: 1-(2-Carboxyphenylamino)-1-deoxy-D-ribulose 5-phosphate = H2O + CO2 + (3-Indolyl)-glycerol phosphate
- ModelSEED rxn02507 (1-(2-Carboxyphenylamino)-1-deoxy-D-ribulose-5-phosphate carboxy-lyase(cyclizing); 1-(2-Carboxyphenylamino)-1-deoxy-D-ribulose-5-phosphate; 1-(2-carboxyphenylamino)-1-deoxy-D-ribulose-5-phosphate carboxy-lyase (cyclizing); 1-(2-carboxyphenylamino)-1-deoxy-D-ribulose-5-phosphate carboxy-lyase [cyclizing, 1-C-(indol-3-yl)glycerol-3-phosphate-forming]; IGPS; R03508; carboxy-lyase(cyclizing); indol-3-glycerol phosphate synthase; indole-3-glycerol-phosphate synthase; indole-3-glycerol-phosphatesynthase; indole-3-glycerophosphate synthase; indoleglycerol phosphate synthase; indoleglycerol phosphate synthetase): H+ + 1-(2-carboxyphenylamino)-1-deoxyribulose 5-phosphate = H2O + CO2 + Indoleglycerol phosphate
- ModelSEED rxn33706 (IGPSYN-RXN.d; 1-(2-Carboxyphenylamino)-1-deoxy-D-ribulose-5-phosphate; 1-(2-Carboxyphenylamino)-1-deoxy-D-ribulose-5-phosphate carboxy-lyase(cyclizing); 1-(2-carboxyphenylamino)-1-deoxy-D-ribulose-5-phosphate carboxy-lyase (cyclizing); 1-(2-carboxyphenylamino)-1-deoxy-D-ribulose-5-phosphate carboxy-lyase [cyclizing, 1-C-(indol-3-yl)glycerol-3-phosphate-forming]; IGPS; carboxy-lyase(cyclizing); indol-3-glycerol phosphate synthase; indole-3-glycerol-phosphate synthase; indole-3-glycerol-phosphatesynthase; indole-3-glycerophosphate synthase; indoleglycerol phosphate synthase; indoleglycerol phosphate synthetase): H+ + 1-(2-carboxyphenylamino)-1-deoxyribulose 5-phosphate = H2O + CO2 + Indoleglycerol phosphate
- VMH IGPS: h + 1-(2-Carboxyphenylamino)-1-deoxy-D-ribulose 5-phosphate => Water + Carbon dioxide + C-(3-Indolyl)-glycerol 3-phosphate
